Text mining of the figure suggests these Homo sapiens genes: DKK1, WNT1, WNT2, WNT2B, WNT3, WNT3A, WNT4, WNT6, WNT7A, WNT7B, WNT8A, WNT8B, WNT9A, WNT9B, WNT10A, WNT10B, WNT11, WNT16, WNT5A, WNT5B, TNFSF11, BMP1, BMP2, BMP3, BMP4, BMP5, BMP6, BMP7, BMP8A, BMP8B, BMP10, BMP15, GDF1, GDF2, GDF3, GDF5, GDF6, GDF7, PTHLH, IL6, BTF3P11, TNFRSF11B

Caption: Role of the Wnt signaling pathway in prostate cancer bone metastasis. Prostate cancer cells have both osteolytic and osteoblastic potential. Early in skeletal metastasis, prostate cancer cells produce pro-osteolytic factors such as receptor activator of NFkB ligand (RANKL), interleukin-6 (IL-6) and parathyroid hormone-related protein (PTHrP) that stimulate osteoclastogenesis and also produce an inhibitor of osteoblastic activity, dickkopf-1 (DKK1). The resulting osteolytic activity releases growth factors from the bone and alters the bone microenvironment, which in turn alters the phenotype of prostate cancer cells. The prostate cancer cells start to produce osteoblastic factors such as bone morphogenetic proteins (BMP), PTHrP (which can act as an anabolic factor) and factors that inhibit osteclastogenic activity, such as, osteoprotegerin (OPG), which blocks RANKL. Additionally, DKK-1 expression is decreased resulting in the osteoblastic phase.
Paper: Wnt signaling pathways in urological cancers: past decades and still growing. Shahana Majid, et al. Mol Cancer. 2012;11:7-7. PMC3293036, F2
Pathway figure: Role of the Wnt signaling pathway in prostate cancer bone metastasis
